Regulated operon: yhcV
Organism: Bacillus subtilis 168
Source: DBTBS 4.1

Genes
Genes Synonyms Direction Genome position Function COG ID
yhcV
+ 997175..997597 COG0517R

Operon evidence: Genome analysis
Reference: Kuwana R, et al. (2002)

Promoters

Binding factor Regulation Location Absolute position Binding seq.(cis-element) Experimental evidence
SigG Promoter -39:+19 997120..997177 CCCTTTTTAAACGGCTCGTGTCTGAACATACTAATGATTGAAAGGGGTGCTGACAATG Kuwana R, et al. (2002): SDS-PAGE, RG
Wang S, et al. (2006): AR, Race-PCR

Terminator

Terminator sequence Absolute position Position from stop codon Free energy [kcal/mol] Downstream of
CATTAATAAGAAAGAGCTTGCAGTGTGCAGGCTCTTTCTTCACATAAAA
             >>>>>>>>>   <<<<<<<<<
997605..997625
8..28
-15.8
yhcV
